Pathway figure: Endocrine Disruption and Reproductive Disorders: Impacts on Sexually Dimorphic Neuroendocrine Pathways
Paper: Endocrine Disruption and Reproductive Disorders: Impacts on Sexually Dimorphic Neuroendocrine Pathways. Heather B. Patisaul. Reproduction. ;162(5):F111-F130. PMC8484365, F2
Possible Homo sapiens genes, matched automatically to the figure's text: ERG, TF, EGF, EGFR
Possible Mus musculus genes, matched automatically to the figure's text: Erg, Egf, Egfr

Caption: Examples of canonical and non-canonical estrogen receptor (ER) signaling pathways. The two major nuclear forms of ER are ERα and ERβ. Via the classical direct genomic pathway estrogen-bound ERs dimerize, change confirmation, are shuttled to the nucleus, bind estrogen response elements (ERE) on the DNA, and recruit coactivators and that promote transcription (denoted by arrow 1). Most regulatory screening in vitro ER assays for EDC activity probe only this mechanism of estrogen signaling. Non-classical genomic signaling (denoted by arrow 2) is also possible via binding with transcription factors (TF) like AP-1 and others to promote transcription through transcription factor response elements (TFRF). ER transcriptional activity can also be activated by kinases via their receptors and is thus estrogen-independent. Finally, GPER and membrane ERs (mER) including membrane forms of ERα and ERβ confer many of the rapid effects of estrogen and influence transcription and other cell processes, including ion channel activity, via kinases and other intracellular signaling cascades. This diagram is by no means exhaustive and illustrates that there are myriad ways EDCs can act as ER agonists or antagonists, some of which are just beginning to be elucidated. (E2 = estradiol; EGFR = epidermal growth factor receptor; ERK = extracellular signal-related kinases; IGFR = insulin-like growth factor receptor; MAPK = mitogen activated protein kinase; NFKB = nuclear factor kappa-light-chain-enhancer of activated B cells; P13K = phosphoinositide 3-kinase)
